EC 1.1.1.371: scyllo-inositol 2-dehydrogenase (NADP(+))

Reaction catalysed:
- scyllo-inositol + NADP(+) = scyllo-inosose + NADPH + H(+)
Comments:
- The enzyme, found in the bacterium Bacillus subtilis, has no activity with NAD(+) (cf. EC 1.1.1.370).
Class: Oxidoreductases (EC 1.-.-.-) > Acting on the CH-OH group of donors (EC 1.1.-.-) > With NAD(+) or NADP(+) as acceptor (EC 1.1.1.-)
Rhea reactions: scyllo-inositol + NADP(+) = scyllo-inosose + NADPH + H(+) (RHEA:39063)

Swiss-Prot proteins (2 in 1 organisms):
- Bacillus subtilis (strain 168): iolU (O05265), iolW (O32223)
